YNCD0029C (SGD:S000006617)
Organism: Saccharomyces cerevisiae S288C
Type: Gene Ontology causal activity model

Annotated activities:
- YNCD0029C acts in mitochondrial translation [PMID 17560369]
- YNCD0029C acts in translational elongation [PMID 9023104]
- YNCD0029C has triplet codon-amino acid adaptor activity [PMID 17560369]
Other statements:
- YNCD0029C (located in cytosol) [PMID 8915539]
- YNCD0029C (located in mitochondrion) [PMID 8915539]